Pathway figure: Carbon fluxes, expressed in micromoles of carbon per gram per hour, operating during growth of L
Paper: The Metabolic Network of Lactococcus lactis: Distribution of 14C-Labeled Substrates between Catabolic and Anabolic Pathways. L. Novák, et al. J Bacteriol. 2000 Feb;182(4):1136-1143. PMC94391, F2
Text mining of the figure suggests these Homo sapiens genes: C1QA, C1QB, C1QC, C1R, C1S, AKR1B10, SLTM, THRA, THRB, TYRP1, TYR

Caption: Carbon fluxes, expressed in micromoles of carbon per gram per hour, operating during growth of L. lactis NCDO 2118 in minimal synthetic medium MS14. Carbon substrates present in the culture medium are in boldface roman type, identified excreted products are in boldface italic type, supposed excreted products are in lightface italic type, and dashed arrows show possible pathways which could lead to glycine formation (maximum and minimum carbon flux values are given for the concerned products, depending on the operative pathway for glycine synthesis). P, phosphate; diP, diphosphate; PRPP, phosphoribosyl pyrophosphate.
